MNXR152403: UDPglucose:(S)-4-hydroxymandelonitrile beta-D-glucosyltransferase

Reaction: UDP + H(+) + Cyanoglycoside = UDP-alpha-D-glucose + Cyanohydrin
Mass and charge balanced.
EC numbers: 2.4.1.178 (hydroxymandelonitrile glucosyltransferase); 2.4.1.63 (linamarin synthase); 2.4.1.85 (cyanohydrin beta-glucosyltransferase)

The same reaction in each source database:
- KEGG R04948 (UDPglucose:(S)-4-hydroxymandelonitrile beta-D-glucosyltransferase): UDP-glucose + Cyanohydrin <=> Cyanoglycoside + UDP
